# small muscular protein
KEGG ortholog K24209
Symbol: SMPX

## Genes in model organisms
  Homo sapiens (human): SMPX
